Pathway figure: BMP4 signaling pathways
Paper: The dual role of BMP4 in adipogenesis and metabolism. Salvatore Modica, et al. Adipocyte. 2017;6(2):141-146. PMC5477726, F1
Candidate Homo sapiens genes, from OCR of the figure and alias matching: BMP4, NOG, BMPR2, BMPR1A, BMPR1B, SMAD5, SMAD1, SMAD4, SMAD7, SMAD6

Caption: BMP4 signaling pathways. The BMP4 signal is transduced by 2 type of serine-threonine kinase receptors, BMPR1A or BMPR1B (type I) and BMPR2 (type II). Upon BMP4 binding, Type II receptor phosphorylates Type I receptor, which in turn leads to phosphorylation of members of the SMAD protein family such as SMAD1, 5, and 8. SMAD1/5/8 can form a complex with SMAD4 to translocate to the nucleus to regulate gene expression. This pathway is termed the canonical SMAD-dependent pathway, which is also regulated by inhibitory SMAD6 and 7 which can interfere with SMAD1/5/8 phosphorylation, SMAD1/5/8-SMAD4 complex formation and shuttling into the nucleus. Furthermore, BMP4 can signal via non-canonical SMAD-independent pathways, which include MAPKs such as p38, ERK and JNK. Both, canonical and non-canonical pathways can be blocked by BMP4 inhibitors such as NOGGIN (NOG) and GREMLIN (GREM).
